PMAIP1 (Homo sapiens): relations recorded in PhosphoSitePlus

PMAIP1 has its phosphorylation controlled by CDK5 [PMID 21145489, 21983960, 23312004, 23749302, 25829494, 26411306].